SLC4A2 (Homo sapiens): relations recorded in Comparative Toxicogenomics Database
Gene-to-gene relations here were derived automatically, often by joining two papers through a shared chemical. They need not mean that one gene acts on the other.

SLC4A2 has its expression controlled by NAT10 [PMID 35877022].
SLC4A2 has its state changed by CYP3A4 [PMID 18188457, 19487251]; HSD11B1 [PMID 18188457, 21453287]; SLCO1B1 [PMID 16534140, 18188457, 31299240]; SLCO1B3 [PMID 16534140, 18188457, 31299240].
SLC4A2 is affected by Arsenic [PMID 25304211]; Arsenic Trioxide [PMID 17018029]; N(alpha)-methyl-L-tryptophan [PMID 31054353]; aristolochic acid A [PMID 33212167]; benzo[a]pyrene [PMID 27901495]; boric acid [PMID 22576912]; caffeine [PMID 35688186]; cisplatin [PMID 27594783]; cyclosporin A [PMID 27989131]; dexamethasone [PMID 18188457]; diazinon [PMID 22964155]; doxorubicin [PMID 29803840]; folic acid [PMID 21867686]; glycoursodeoxycholic acid [PMID 18188457]; ivermectin [PMID 32959892]; ozone [PMID 35430440]; ribonucleotide; silicon dioxide [PMID 25351596]; temozolomide [PMID 31758290]; ursodeoxycholic acid [PMID 18188457]; valproic acid [PMID 21427059, 23179753, 28001369]; zidovudine [PMID 24292225].
SLC4A2 is in a complex with EP300; HNF1A; HNF1B; NR3C1.